Curated chemical-gene interactions, Comparative Toxicogenomics Database
Organism: organism not stated

The compound results in decreased susceptibility to protein:
- EDN1, INS (PMID 23872130)

The compound results in decreased activity of protein:
- CYP3A4 (PMID 19148864)

Interactions in context:
- [8-(3-chlorostyryl)caffeine binds to and results in decreased activity of ADORA2A protein] inhibits the reaction [the compound results in decreased susceptibility to Methamphetamine] (PMID 15187444)
- Resveratrol inhibits the reaction [the compound results in decreased susceptibility to EDN1 protein] (PMID 23872130)
- Resveratrol inhibits the reaction [the compound results in decreased susceptibility to INS protein] (PMID 23872130)

Compound: Plant Preparations (MeSH D028321)
